# D-glucosaminate PTS system EIID component
KEGG ortholog K17467
Symbol: dgaD

Reactions catalysed:
- 2-Amino-2-deoxy-D-gluconate + Protein N(pi)-phospho-L-histidine <=> D-Glucosaminate-6-phosphate + Protein histidine (R10407)

Pathways:
- Pentose phosphate pathway (map00030)
- Microbial metabolism in diverse environments (map01120)
- Phosphotransferase system (PTS) (map02060)

Functional classification:
- KEGG Orthology (KO) > Brite Hierarchies > Protein families: signaling and cellular processes > Transporters
- Transporters > Phosphotransferase system (PTS) > Enzyme II > D-Glucosaminate-specific II component

Cross-references:
- COG: COG3716
- GO: 0008982
- TC: 4.A.6.1.17

References:
- Miller KA et al. Salmonella utilizes D-glucosaminate via a mannose family phosphotransferase system permease and associated enzymes. J Bacteriol 195:4057-66 (2013) doi:10.1128/JB.00290-13
